Podxl2, Adam10 mouse PMID:34390512
Organism: Mus musculus
Type: Gene Ontology causal activity model

Activities in causal order:
1. peptidase activity, enabled by Adam10 [direct assay: PMID 34390512]
   input: Podxl2 [PMID 34390512]
   occurs in: neuron [PMID 34390512]
2. activity of Podxl2 [mutant phenotype: PMID 34390512]
   is causally upstream of or within step 3 (neuron projection arborization) [mutant phenotype: PMID 34390512]
3. neuron projection arborization
   occurs in: neuron [PMID 34390512]

Gene products: Adam10, Podxl2